Organism: Homo sapiens

Ligands in cell-cell communication lists:
SELPLG (P-selectin glycoprotein ligand 1): listed by CellChatDB (via LIANA), CellChatDB v2, CellPhoneDB v5, CellTalkDB, Cellinker (via LIANA), ConnectomeDB2025, ICELLNET v2, LRdb, NicheNet v1, NicheNet v2, OmniPath ligrecextra, Ramilowski 2015, connectomeDB2020, iTALK; SELPLG signalling; cell-cell contact; Signaling by Selectin; ligand-receptor; Cell adhesion; plasma membrane ligand; literature supported; stimulation; PMID 26124272, 11402070, 8621728, 9128259, 22996336, 9024699
SERPING1 (Plasma protease C1 inhibitor): listed by Baccin 2019 (via LIANA), CellTalkDB, Cellinker (via LIANA), ConnectomeDB2025, ICELLNET v2, LRdb, NicheNet v1, NicheNet v2, OmniPath ligrecextra, Ramilowski 2015, connectomeDB2020, iTALK; Cell adhesion; secreted ligand; literature supported; predicted; PMID 14568956
BSG (Basigin): listed by CellTalkDB, Cellinker (via LIANA), ConnectomeDB2025, ICELLNET v2, LRdb, connectomeDB2020; Cell adhesion; plasma membrane ligand; PMID 19443639
CD44 (CD44 antigen): listed by CellPhoneDB v5, ConnectomeDB2025, ICELLNET v2, NicheNet v2, connectomeDB2020; most lists have ligand and receptor the other way round; ligand-receptor; Cell adhesion; plasma membrane ligand; PMID 29777742, 11402070
CEACAM1 (Cell adhesion molecule CEACAM1): listed by CellPhoneDB v5, CellTalkDB, ICELLNET v2, NicheNet v2, connectomeDB2020; Adhesion by CEAM; adhesion-adhesion; Cell adhesion; plasma membrane ligand; PMID 1378450
ANPEP (Aminopeptidase N): listed by ConnectomeDB2025, ICELLNET v2, NicheNet v2, connectomeDB2020; Cell adhesion; plasma membrane ligand; PMID 29777742
CD34 (Hematopoietic progenitor cell antigen CD34): listed by ConnectomeDB2025, ICELLNET v2, NicheNet v2, connectomeDB2020; Cell adhesion; plasma membrane ligand; PMID 29296932
GLG1 (Golgi apparatus protein 1): listed by ConnectomeDB2025, ICELLNET v2, NicheNet v2, connectomeDB2020; most lists have ligand and receptor the other way round; Cell adhesion; plasma membrane; secreted ligand; inferred from the human pair; PMID 11404363
PODXL2 (Podocalyxin-like protein 2): listed by CellPhoneDB v5, ConnectomeDB2025, ICELLNET v2; Signaling by Podocalyxin-like protein; ligand-receptor; Cell adhesion; PMID 18606703
CD24 (Signal transducer CD24): listed by ConnectomeDB2025; PMID 21207944
CEACAM6 (Cell adhesion molecule CEACAM6): listed by ConnectomeDB2025; PMID 1378450
PODXL (Podocalyxin): listed by ConnectomeDB2025; PMID 22814396
SELL (L-selectin): listed by NicheNet v1; predicted
SPN (Leukosialin): listed by NicheNet v1; predicted

Receptor: SELE
Protein name: E-selectin